A compound

## Properties
  Formula: C16H24N2O17P2
  Exact mass: 578.0550
  Mol weight: 578.31

## Reactions
  dTDP-galactose + H2O + 2 NAD+ <=> this compound + 2 NADH + 2 H+ (R03826, EC 1.1.1.186)
  dTDP-galactose + 2 NADP+ + H2O <=> this compound + 2 NADPH + 2 H+ (R07150, EC 1.1.1.186)

Name of this compound: dTDP-D-galacturonate
KEGG compound C03034

## Cross-references
  PubChem: 5939
  ChEBI: 17262
  NIKKAJI: J2.388.834C
